Energy regulated signaling pathway
Phytochemical Modulators of Mitochondria: The Search for Chemopreventive Agents and Supportive Therapeutics. Maja M. Grabacka, et al. Pharmaceuticals (Basel). 2014 Sep;7(9):913-942. PMC4190497, F2

Energy regulated signaling pathway. AMP-dependent kinase (AMPK) and sirtuin 1 (Sirt1) act as energy stress sensors and detect low ATP and NADH levels. Tumor suppressor and upstream kinase LKB1 activates both AMPK and Sirt1. The effector proteins, such as PGC-1α act as transcriptional coactivators and enhance mitochondrial respiratory capacity and biogenesis. Solid black arrows represent activation or up-regulation, dashed black arrow indicates a controversial role of Sirt1 in modulation of PGC-1α activity.
